EC 2.3.1.39: [acyl-carrier-protein] S-malonyltransferase

Reaction catalysed:
- holo-[ACP] + malonyl-CoA = malonyl-[ACP] + CoA
Other names: acyl carrier protein malonyltransferase; malonyl-CoA/dephospho-CoA acyltransferase; malonyl-CoA-acyl carrier protein transacylase; malonyl coenzyme A-acyl carrier protein transacylase; malonyl transacylase; malonyl transferase; MCAT
Comments:
- Essential, along with EC 2.3.1.38, for the initiation of fatty-acid biosynthesis in bacteria.
- Also provides the malonyl groups for polyketide biosynthesis.
- The product of the reaction, malonyl-ACP, is an elongation substrate in fatty-acid biosynthesis.
- In Mycobacterium tuberculosis, holo-ACP (the product of EC 2.7.8.7) is the preferred substrate.
- This enzyme also forms part of the multienzyme complexes EC 4.1.1.88 and EC 4.1.1.89.
- Malonylation of ACP is immediately followed by decarboxylation within the malonate-decarboxylase complex to yield acetyl-ACP, the catalytically active species of the decarboxylase.
- In the enzyme from Klebsiella pneumoniae, methylmalonyl-CoA can also act as a substrate but acetyl-CoA cannot whereas the enzyme from Pseudomonas putida can use both as substrates.
- The ACP subunit found in fatty-acid biosynthesis contains a pantetheine-4'-phosphate cofactor; that from malonate decarboxylase also contains pantetheine-4'-phosphate but in the form of a 2'-(5-triphosphoribosyl)-3'-dephospho-CoA cofactor.
Class: Transferases (EC 2.-.-.-) > Acyltransferases (EC 2.3.-.-) > Transferring groups other than amino-acyl groups (EC 2.3.1.-)
Rhea reactions: holo-[ACP] + malonyl-CoA = malonyl-[ACP] + CoA (RHEA:41792)
Pathways recorded on its proteins:
- Lipid metabolism; fatty acid biosynthesis (30)
- Secondary metabolite biosynthesis (4)
- Antibiotic biosynthesis; bacillaene biosynthesis (4)
- Mycotoxin biosynthesis (2)
- Mycotoxin biosynthesis; aflatoxin biosynthesis (1)
- Mycotoxin biosynthesis; sterigmatocystin biosynthesis (1)
- Antibiotic biosynthesis (1)
- Mycotoxin biosynthesis; HC-toxin biosynthesis (1)

Swiss-Prot proteins (49 in 40 organisms):
- Aspergillus nidulans (strain FGSC A4 / ATCC 38163 / CBS 112.46 / NRRL 194 / M139) (Emericella nidulans): atnM (Q5AV07), pkiC (A0A1U8QK63), stcK (Q00706)
- Aspergillus oryzae (strain ATCC 42149 / RIB 40) (Yellow koji mold): oryfasB (Q2TXG3)
- Aspergillus parasiticus (strain ATCC 56775 / NRRL 5862 / SRRC 143 / SU-1): aflB (Q8TGA1)
- Bacillus subtilis: fenF (Q9R9J2)
- Bacillus subtilis (strain 168): fabD (P71019), pksC (O34825), pksE (O34787)
- Bacillus velezensis (strain DSM 23117 / BGSC 10A6 / LMG 26770 / FZB42) (Bacillus amyloliquefaciens subsp. plantarum): baeC (A7Z4X8), baeE (A7Z4Y0)
- Bos taurus (Bovine): FASN (Q71SP7)
- Buchnera aphidicola subsp. Baizongia pistaciae (strain Bp): fabD (Q89AH0)
- Buchnera aphidicola subsp. Schizaphis graminum (strain Sg): fabD (Q8K9J6)
- Burkholderia thailandensis (strain ATCC 700388 / DSM 13276 / CCUG 48851 / CIP 106301 / E264): thaF (Q2T4N0)
- Candida albicans (Yeast): FAS1 (P34731)
- Cochliobolus carbonum (Maize leaf spot fungus) (Bipolaris zeicola): TOXC (Q92215)
- Dothistroma septosporum (strain NZE10 / CBS 128990) (Red band needle blight fungus) (Mycosphaerella pini): hexB (M2XHU6)
- Drosophila melanogaster (Fruit fly): beg (Q8T3L6)
- Escherichia coli (strain K12): fabD (P0AAI9)
- Escherichia coli O157:H7: fabD (Q8X8I7)
- Escherichia coli O6:H1 (strain CFT073 / ATCC 700928 / UPEC): fabD (P0AAJ0)
- Gallus gallus (Chicken): FASN (P12276)
- Gibberella zeae (strain ATCC MYA-4620 / CBS 123657 / FGSC 9075 / NRRL 31084 / PH-1) (Wheat head blight fungus) (Fusarium graminearum): FG00037 (I1S489)
- Haemophilus influenzae (strain ATCC 51907 / DSM 11121 / KW20 / Rd): fabD (P43712)
- Homo sapiens (Human): MCAT (Q8IVS2), FASN (P49327)
- Monascus ruber (Mold): pigK (A0A1C8AX29)
- Mus musculus (Mouse): Mcat (Q8R3F5), Fasn (P19096)
- Mycobacterium bovis (strain ATCC BAA-935 / AF2122/97): fabD (P63459)
- Mycobacterium tuberculosis (strain ATCC 25618 / H37Rv): fabD (P9WNG5)
- Mycobacterium tuberculosis (strain CDC 1551 / Oshkosh): fabD (P9WNG4)
- Mycolicibacterium smegmatis (strain ATCC 700084 / mc(2)155) (Mycobacterium smegmatis): fabD (A0R0B2)
- Rattus norvegicus (Rat): Fasn (P12785)
- Saccharomyces cerevisiae (strain ATCC 204508 / S288c) (Baker's yeast): MCT1 (Q12283), FAS1 (P07149)
- Salmonella typhimurium (strain LT2 / SGSC1412 / ATCC 700720): fabD (O85140)
- Schizosaccharomyces pombe (strain 972 / ATCC 24843) (Fission yeast): mct1 (O13698), fas1 (Q9UUG0)
- Staphylococcus aureus: fabD (Q93QD4)
- Staphylococcus aureus (strain COL): fabD (Q5HGK3)
- Staphylococcus aureus (strain MRSA252): fabD (Q6GHK5)
- Staphylococcus aureus (strain MSSA476): fabD (Q6G9Y3)
- Staphylococcus aureus (strain MW2): fabD (Q7A124)
- Staphylococcus aureus (strain Mu50 / ATCC 700699): fabD (Q99UN8)
- Staphylococcus aureus (strain N315): fabD (Q7A5Z3)
- Synechocystis sp. (strain ATCC 27184 / PCC 6803 / Kazusa): fabD (P73242)
- Yarrowia lipolytica (strain CLIB 122 / E 150) (Yeast) (Candida lipolytica): FAS1 (P34229)
